Glycolysis in Ovis aries (Sheep)

Class: Carbohydrate degradation

Sub-pathway: D-glyceraldehyde 3-phosphate and glycerone phosphate from D-glucose
Step 4 of 4: Fructose-bisphosphate aldolase B, gene ALDOB, UniProt P52210, EC 4.1.2.13
  beta-D-fructose 1,6-bisphosphate <=> D-glyceraldehyde 3-phosphate + dihydroxyacetone phosphate [RHEA:14729]
  beta-D-fructose 1-phosphate <=> D-glyceraldehyde + dihydroxyacetone phosphate [RHEA:30851]
  Location: Cytoplasm, cytosol. Cytoplasm, cytoskeleton, microtubule organizing center, centrosome, centriolar satellite
  Evidence for the pathway: by similarity

Sub-pathway: pyruvate from D-glyceraldehyde 3-phosphate
Step 1 of 5: Glyceraldehyde-3-phosphate dehydrogenase, gene GAPDH, UniProt Q28554, EC 1.2.1.12, 2.6.99.-
  D-glyceraldehyde 3-phosphate + phosphate + NAD(+) <=> (2R)-3-phospho-glyceroyl phosphate + NADH + H(+) [RHEA:10300]
  S-nitroso-L-cysteinyl-[GAPDH] + L-cysteinyl-[protein] => L-cysteinyl-[GAPDH] + S-nitroso-L-cysteinyl-[protein] [RHEA:66684]
  D-erythrose 4-phosphate + phosphate + NAD(+) = (2R,3R)-1,4-bisphosphoerythronate + NADH + H(+) [RHEA:86563]
  Regulation: Glyceraldehyde-3-phosphate dehydrogenase activity is inhibited by fumarate, via the formation of S-(2-succinyl)cysteine residues.
  Location: Cytoplasm, cytosol. Cytoplasm, cytoskeleton. Nucleus
  Function: Catalyzes the conversion of D-glyceraldehyde 3-phosphate (G3P) into 3-phospho-D-glyceroyl phosphate in glycolysis and the reverse reaction in gluconeogenesis (By similarity). Also catalyzes the side reaction which converts D-erythrose 4-phosphate to 1,4-bisphosphoerythronate with 3500-fold lower catalytic efficiency than it displays with G3P (By similarity). 1,4-bisphosphoerythronate is subsequently converted to 4-phosphoerythronate which can be dephosphorylated by PGP, preventing the accumulation of high 4-phosphoerythronate levels which would otherwise inhibit the pentose phosphate pathway (By similarity). Shows nitrosylase activity, thereby playing a role in nuclear functions (By similarity). Modulates the organization and assembly of the cytoskeleton. Facilitates the CHP1-dependent microtubule and membrane associations through its ability to stimulate the binding of CHP1 to microtubules (By similarity). Component of the GAIT (gamma interferon-activated inhibitor of translation) complex which mediates interferon-gamma-induced transcript-selective translation inhibition in inflammation processes. Upon interferon-gamma treatment assembles into the GAIT complex which binds to stem loop-containing GAIT elements in the 3'-UTR of diverse inflammatory mRNAs (such as ceruplasmin) and suppresses their translation. Also plays a role in innate immunity by promoting TNF-induced NF-kappa-B activation and type I interferon production, via interaction with TRAF2 and TRAF3, respectively (By similarity). Participates in nuclear events including transcription, RNA transport, DNA replication and apoptosis. Nuclear functions are probably due to the nitrosylase activity that mediates cysteine S-nitrosylation of nuclear target proteins such as SIRT1, HDAC2 and PRKDC (By similarity).
